Pathway figure: Selective autophagy as a potential therapeutic target for neurodegenerative disorders
Paper: Selective autophagy as a potential therapeutic target for neurodegenerative disorders. Aurora Scrivo, et al. Lancet Neurol. 2018 Sep;17(9):802-815. PMC6359907, Figure 4:
Text mining of the figure suggests these Homo sapiens genes: RARA, TFEB, PHLPP1, ATG12

Caption: Current strategies (blue boxes) and possible future strategies (red boxes) for enhancing or repairing the autophagic defects described in different neurodegenerative disorders. (A) Macroautophagy: induction of autophagosome biogenesis with chemical compounds (ie, sirolimus or trehalose) or through genetic manipulations (ie, overexpression of TFEB or Beclin-1) has successfully reinstated autophagy function, in cell cultures and in animal models of disease.,,– Interventions targeting the other steps in macroautophagy to either enhance their activity or prevent the inhibitory effect of pathogenic proteins have not been attempted yet. (B) Chaperone-mediated autophagy: chemical activation of the transcriptional programme of chaperone-mediated autophagy through inhibition of the retinoic acid receptor-α signaling has been proven effective in reducing α-synuclein toxicity in vitro. Drugs such as inhibitors of Akt, inhibitors of mTORC2, or activators of PHLPP1 (proteins that modulate LAMP-2A dynamics of assembly and disassembly at the lysosomal membrane) are also available, but are not selective to this autophagic pathway and their effect on proteotoxicity has not been tested in contexts with defective chaperone-mediated autophagy. Genetic upregulation of LAMP-2A expression to enhance chaperone-mediated autophagy has proven effective in preventing α-synuclein-mediated toxicity. Interventions at the level of substrate targeting that could prevent delivery of pathogenic proteins to lysosomes to avoid their toxic effect on chaperone-mediated autophagy have also not been attempted. (C) Lysosome: restoration of lysosomal acidification with acidic nanoparticles has been successful in restoring autophagy function in animal models., Interventions to modulate protease or lipid content have not been attempted yet. (D) Endosomal microautophagy: although no interventions to modulate this form of degradation have been attempted, the existence of this degradation pathway at the neuronal synapsis provides a good opportunity to enhance delivery of pathogenic proteins to alleviate their toxicity. m=mutant. TFEB=transcription factor EB. LC3=microtubule-associated protein 1 light chain 3. Atg=autophagy-related protein. RARα=retinoic acid receptor-α. CMA=chaperone-mediated autophagy. Hsc70=heat shock cognate 70 kDa protein. LAMP-2A=lysosome-associated membrane protein-2A. mTORC2=mTOR complex 2. PHLPP1=PH domain leucine-rich repeat-containing protein 1.
